Receptor: LRP4
Organism: Homo sapiens
Protein name: Low-density lipoprotein receptor-related protein 4

Ligands in cell-cell communication lists:
AGRN (Agrin): listed by Baccin 2019 (via LIANA), CellTalkDB, Cellinker (via LIANA), ConnectomeDB2025, EMBRACE (via LIANA), LIANA consensus, LRdb, NicheNet v2, OmniPath ligrecextra, Ramilowski 2015, connectomeDB2020, iTALK; secreted ligand; inferred from the human pair; literature supported; stimulation; PMID 26198319, 32196115, 18848351, 37252960, 23458718
SOST (Sclerostin): listed by ConnectomeDB2025, ICELLNET v2, LIANA consensus, NicheNet v2, connectomeDB2020; Wnt pathway; secreted ligand; inferred from the human pair; PMID 19936252
SOSTDC1 (Sclerostin domain-containing protein 1): listed by ConnectomeDB2025, LIANA consensus, NicheNet v2, connectomeDB2020; secreted ligand; inferred from the human pair; PMID 20724449, 19116665
APOE (Apolipoprotein E): listed by CellTalkDB, ConnectomeDB2025, LIANA consensus; PMID 25688974, 17889837
DKK1 (Dickkopf-related protein 1): listed by ConnectomeDB2025, LIANA consensus, connectomeDB2020; secreted ligand; inferred from the human pair; PMID 19936252
F8 (Coagulation factor VIII): listed by Cellinker (via LIANA), LIANA consensus, NicheNet v2
THBS2 (Thrombospondin-2): listed by Cellinker (via LIANA), NicheNet v2
1,00 DKK: listed by ICELLNET v2; Wnt pathway; PMID 19936252
APP (Amyloid-beta precursor protein): listed by ConnectomeDB2025; inferred from the human pair; PMID 23986861
COLQ (Acetylcholinesterase collagenic tail peptide): listed by ConnectomeDB2025; inferred from the human pair; PMID 37356721
FN1 (Fibronectin): listed by Cellinker (via LIANA)
LDLR (Low-density lipoprotein receptor): listed by Cellinker (via LIANA)
THBS1 (Thrombospondin-1): listed by Cellinker (via LIANA)